Schematic presentation depicting the energy metabolic pathways through which AMPK controls the activation of MDSCs
AMPK activation inhibits the functions of myeloid-derived suppressor cells (MDSC): impact on cancer and aging. Antero Salminen, et al. J Mol Med (Berl). 2019;97(8):1049-1064. PMC6647228, F2

Schematic presentation depicting the energy metabolic pathways through which AMPK controls the activation of MDSCs. The metabolic pathways linked to the aerobic glycolysis and fatty acid metabolism have been described. A stopper indicates an inhibitory connection and an arrow denotes an activating pathway. Increased MDSC activation generates an immunosuppressive state which enhances tumor growth and age-related degeneration in tissues. Abbreviations: CD36, cluster of differentiation 36; COX-2, cyclooxygenase-2; FAO, fatty acid oxidation; FFA, free fatty acid; PUFA, polyunsaturated fatty acid. Other abbreviations are as marked in Fig.

Text mining of the figure suggests these Homo sapiens genes: CD36, STAT3, NFE2L2, MTOR
